Lipoxins signaling
Atlas of Inflammation Resolution. Organism: Homo sapiens.

Steps:
- LXA4 [secreted] may activate PPARG [nucleus] (PMID 10432118, 15698583, 11212240)
- PPARG [nucleus] activates LCN2 [nucleus] (PMID 20974668)
- LCN2 [nucleus] => LCN2 [cytoplasm] (transport)
- LCN2 [cytoplasm] may inhibit positive regulation of acute inflammatory response (PMID 28214071)
- LCN2 [cytoplasm] may activate neutrophil apoptotic process (PMID 12067275, 11058768)
- SAA1 => FPRL1 [cytoplasm] (inhibited by Lipoxins (LXB4, LXA4, LXB5, LXA5); PMID 12393391)
- FPRL1 [cytoplasm] activates PI3K [cytoplasm] (PMID 27910163)
- PI3K [cytoplasm] activates AKT [cytoplasm] (PMID 24975165)
- AKT [cytoplasm] activates IKK [cytoplasm] (PMID 19609947)
- IKK [cytoplasm] activates NFKB1 [cytoplasm] (PMID 20300203)
- NFKB1 [cytoplasm] => NFKB1 [nucleus] (transport)
- PDGF [platelet] activates PDGFRB [cytoplasm] (PMID 17403678)
- PDGFRB [cytoplasm] may activate H2O2 [cytoplasm] (PMID 17403678)
- H2O2 [cytoplasm] may inhibit PTPN11 {phosphorylated} [cytoplasm] (PMID 17403678)
- PTPN11 {phosphorylated} [cytoplasm] may inhibit stat3 pathway [cytoplasm] (PMID 19509418)
- stat3 pathway [cytoplasm] may activate positive regulation of acute inflammatory response (PMID 16713356)
- Lipoxins (LXB4, LXA4, LXB5, LXA5) activates FPR2 [cytoplasm] (PMID 12746227, 25895638, 26457057, 20570963)
- Lipoxins (LXB4, LXA4, LXB5, LXA5) activates KEAP1 [cytoplasm] (PMID 26845617)
- Lipoxins (LXB4, LXA4, LXB5, LXA5) inhibits KEAP1:NFE2 [cytoplasm] (PMID 26845617)
- Lipoxins (LXB4, LXA4, LXB5, LXA5) activates NFE2 [cytoplasm] (PMID 26845617)
- NFE2 [cytoplasm] => NFE2 {phosphorylated} [nucleus] (catalysed by Lipoxins (LXB4, LXA4, LXB5, LXA5); PMID 26845617)
- FPR2 [cytoplasm] inhibits H2O2 [cytoplasm] (PMID 17403678)
- FPR2 [cytoplasm] activates PTPN11 {phosphorylated} [cytoplasm] (PMID 17403678)
- NFE2 {phosphorylated} [nucleus] activates HMOX1 [cytoplasm] (PMID 25957295)
- HMOX1 [cytoplasm] activates CDH1 [cytoplasm] (PMID 24963049)
- HMOX1 [cytoplasm] may inhibit ROS [cytoplasm] (PMID 28627599)

Genes: NFKB1, PPARG, LCN2, KEAP1, NFE2, HMOX1, CDH1, SAA1, PTPN11, AKT1

Small molecules and drugs: LXA4, LXB4, LXB5, ROS, H2O2, LXA5

Outcomes and processes: stat3 pathway, neutrophil apoptotic process, positive regulation of acute inflammatory response